Organism: Homo sapiens
Source: HGNC, mainclass

Members (27):
AQR, BUD31, CCDC12, CDC40, CRNKL1, CWC22, CWC25, CWC27, DHX16, EFTUD2, EIF4A3, GPATCH1, GPKOW, ISY1, PPIE, PPIL1, PPIL2, PRCC, PRPF8, RBM22, RNF113A, SAP18, SNRNP200, SNRNP40, SNW1, XAB2, ZNF830

Category: Spliceosomal Bact complex